MT3 (Homo sapiens): relations recorded in Comparative Toxicogenomics Database
Gene-to-gene relations here were derived automatically, often by joining two papers through a shared chemical. They need not mean that one gene acts on the other.

MT3 catalyses a step that precedes the step catalysed by CBLIF [PMID 11750760, 17389590].
MT3 changes the state of CASP3 [PMID 19767621]; PTK2 [PMID 19767621]; SERPINE1 [PMID 11681624, 17389590].
MT3 controls consumption of 9,10-phenanthroquinone [PMID 17389590]; Copper [PMID 17389590]; dithionitrobenzoic acid [PMID 14983064]; ethylenediaminetetraacetic acid [PMID 14983064].
MT3 controls production of 7,8-dihydro-8-oxoguanine [PMID 15190073]; hydroxyl [PMID 17389590].
MT3 has its state changed by ABCC1 [PMID 12018890, 23052202, 26598702]; ABCG2 [PMID 11087412, 11994011, 12220637, 15461142, 15698955, 15755312 and 3 more]; AQP9 [PMID 15336539, 16968895, 19100828, 23563754, 25953102, 26598702]; ATOX1 [PMID 12072966, 12911326, 15461142, 15755312, 15782327, 17389590 and 2 more]; ATP7A [PMID 11350187, 12072966, 12911326, 14985339, 15461142, 15467011 and 11 more]; ATP7B [PMID 12072966, 12911326, 15461142, 15755312, 15782327, 16549536 and 5 more]; CA1 [PMID 11087412, 11994011, 12081484, 12220637, 12405537, 12911326 and 8 more]; CLDN3 [PMID 12072966, 12911326, 15461142, 15755312, 15782327, 17389590 and 2 more]; CLDN4 [PMID 12072966, 12911326, 15461142, 15755312, 15782327, 17389590 and 2 more]; CSF3 [PMID 22940758, 26598702]; EGF [PMID 1502195, 11087412, 11994011, 12081484, 12220637, 12405537 and 8 more]; ESR1 [PMID 11087412, 11994011, 12220637, 15461142, 15698955, 15755312 and 3 more]; GCLC [PMID 11087412, 11994011, 12220637, 15461142, 15698955, 15755312 and 2 more]; HSPA1B [PMID 11087412, 11994011, 12081484, 12220637, 12405537, 12911326 and 8 more]; IFNA1 [PMID 11087412, 11994011, 12081484, 12220637, 12405537, 12911326 and 8 more]; IFNA13 [PMID 11087412, 11994011, 12081484, 12220637, 12405537, 12911326 and 8 more]; IFNG [PMID 11087412, 11994011, 12081484, 12220637, 12405537, 12911326 and 8 more]; IL1A [PMID 1502195, 9278552, 11087412, 11994011, 12081484, 12220637 and 9 more]; IL1B [PMID 1502195, 11087412, 11994011, 12081484, 12220637, 12405537 and 8 more]; IL6 [PMID 11087412, 11994011, 12081484, 12220637, 12405537, 12911326 and 10 more]; LEP [PMID 10965932, 11087412, 11994011, 12081484, 12220637, 12405537 and 8 more]; MCOLN1 [PMID 11087412, 11994011, 12081484, 12220637, 12405537, 12911326 and 8 more]; MIR182 [PMID 11087412, 11994011, 12081484, 12220637, 12405537, 12911326 and 8 more]; MIR183 [PMID 11087412, 11994011, 12081484, 12220637, 12405537, 12911326 and 8 more]; MIR96 [PMID 11087412, 11994011, 12081484, 12220637, 12405537, 12911326 and 8 more].
MT3 has its state changed by MT1A [PMID 11087412, 11994011, 12220637, 15461142, 15698955, 15755312 and 3 more]; MT2A [PMID 11087412, 11994011, 12220637, 15461142, 15698955, 15755312 and 4 more]; MTHFR [PMID 12072966, 12911326, 15461142, 15755312, 15782327, 17389590 and 2 more]; NBDY [PMID 11087412, 11994011, 12081484, 12220637, 12405537, 12911326 and 8 more]; NGB [PMID 11087412, 11994011, 12081484, 12220637, 12405537, 12911326 and 8 more]; PPCDC [PMID 11087412, 11994011, 12081484, 12220637, 12405537, 12911326 and 8 more]; PSEN1 [PMID 11087412, 11994011, 12081484, 12220637, 12405537, 12911326 and 8 more]; SCO1 [PMID 12072966, 12911326, 15461142, 15755312, 15782327, 17389590 and 2 more]; SCO2 [PMID 12072966, 12911326, 15461142, 15755312, 15782327, 17389590 and 3 more]; SELENBP1 [PMID 12072966, 12911326, 15461142, 15755312, 15782327, 17389590 and 2 more]; SLC11A2 [PMID 11087412, 11994011, 12081484, 12220637, 12388109, 12405537 and 12 more]; SLC2A1 [PMID 17064664, 26598702]; SLC30A1 [PMID 10364181, 10610721, 10681536, 11087412, 11301334, 11994011 and 29 more]; SLC30A2 [PMID 11087412, 11994011, 12081484, 12220637, 12405537, 12911326 and 12 more]; SLC30A3 [PMID 11087412, 11994011, 12081484, 12220637, 12405537, 12911326 and 8 more]; SLC30A5 [PMID 11087412, 11994011, 12081484, 12220637, 12405537, 12911326 and 8 more]; SLC30A8 [PMID 11087412, 11994011, 12081484, 12220637, 12405537, 12911326 and 8 more]; SLC31A1 [PMID 12072966, 12911326, 15461142, 15755312, 15782327, 17389590 and 3 more]; SLC31A2 [PMID 12072966, 12911326, 15461142, 15755312, 15782327, 17389590 and 2 more]; SLC39A1 [PMID 10364181, 10610721, 10681536, 11087412, 11301334, 11994011 and 32 more]; SLC39A14 [PMID 10364181, 10610721, 10681536, 11087412, 11301334, 11994011 and 26 more]; SLC39A4 [PMID 10364181, 10610721, 10681536, 11087412, 11301334, 11994011 and 32 more]; SLC39A6 [PMID 10364181, 10610721, 10681536, 11087412, 11301334, 11994011 and 30 more]; SLC39A8 [PMID 10364181, 10610721, 10681536, 11087412, 11301334, 11994011 and 32 more]; SLC47A1 [PMID 11087412, 11994011, 12220637, 15461142, 15698955, 15755312 and 3 more].
MT3 has its state changed by SLC47A2 [PMID 11087412, 11994011, 12220637, 15461142, 15698955, 15755312 and 3 more]; SMIM1 [PMID 12072966, 12911326, 15461142, 15755312, 15782327, 17389590 and 2 more]; TNF [PMID 7532385, 11087412, 11994011, 12081484, 12220637, 12405537 and 12 more]; TRPM7 [PMID 11087412, 11994011, 12081484, 12220637, 12405537, 12911326 and 10 more]; TRPV5 [PMID 11087412, 11994011, 12081484, 12220637, 12405537, 12911326 and 9 more]; TRPV6 [PMID 11087412, 11994011, 12081484, 12220637, 12405537, 12911326 and 10 more].
MT3 is affected by (+)-catechin [PMID 24763279]; 17beta-hydroxy-17-methylestra-4,9,11-trien-3-one [PMID 23794209]; 5-aza-2'-deoxycytidine [PMID 21170156]; Arsenic [PMID 16854967, 23794209]; Arsenic Trioxide [PMID 22555517, 26598702]; Copper [PMID 24690739]; Glucose [PMID 32942007]; LY294002 [PMID 19767621]; N,N-diethyl-m-toluamide [PMID 27091632]; N-ethylmaleimide [PMID 12383939]; Platinum [PMID 28465190]; Resveratrol [PMID 23557933]; SB 203580 [PMID 21783819]; Tungsten carbide [PMID 18078969]; Zinc deficiency [PMID 8917669, 15612480, 15952664, 17018881, 18208603, 20043934 and 1 more]; all-trans-retinoic acid [PMID 15498508]; benzo[a]pyrene [PMID 27901495]; benzo[e]pyrene [PMID 30157460]; bisphenol A [PMID 30352284]; cadmium atom [PMID 8917669, 11738272, 16854967, 21783819, 23794209]; cadmium dichloride [PMID 12634122, 28422390]; cadmium sulfate [PMID 12064557, 14676411]; cisplatin [PMID 16061661, 30871063]; cobalt atom [PMID 18078969]; dexamethasone [PMID 8917669, 25047013].
MT3 is affected by dichromium trioxide [PMID 12634122]; dioxygen [PMID 12763630, 17706837, 19278353]; disulfiram [PMID 24690739]; entinostat [PMID 21170156, 21303554]; ethylenediaminetetraacetic acid [PMID 12383939]; fipronil [PMID 27091632]; folic acid [PMID 16898872]; fonofos [PMID 22847954]; lead diacetate [PMID 12634122]; methapyrilene [PMID 30157460]; naringin [PMID 28422390]; nitrogen dioxide [PMID 27206323]; nitrosothio compound [PMID 12081484]; paraquat [PMID 24060684]; parathion [PMID 22847954]; pinostrobin [PMID 37777166]; quercetin [PMID 22996356]; silicon dioxide [PMID 23806026]; silver molecular entity [PMID 29698629]; silver(1+) nitrate [PMID 22831968]; sodium arsenite [PMID 12634122]; sunitinib [PMID 31533062]; tamibarotene [PMID 15498508]; terbufos [PMID 22847954]; triclosan [PMID 30510588].
MT3 is affected by valproic acid [PMID 29154799]; wortmannin [PMID 19767621]; zinc dichloride [PMID 18947441].